Type: synthetic organic, approved drug

Targets:
- ALK receptor tyrosine kinase [ALK] (inhibitor, inhibition; pIC50 9.0; human; IC50 for ALKG1202R is 1.2 nM.; PMID 30093503)
- c-ros oncogene 1, receptor tyrosine kinase [ROS1] (inhibitor, inhibition; pIC50 10.1; human; IC50 for ROS1G2032R is 0.5 nM, and for ROS1D2033N is 0.2 nM; PMID 30093503)
- Janus kinase 2 [JAK2] (inhibitor, inhibition; pIC50 9.0; human; PMID 30093503)
- neurotrophic receptor tyrosine kinase 1 [NTRK1] (inhibitor, inhibition; pIC50 9.3; human; IC50 for TRKAG595R is 2.7 nM; PMID 30093503)
- neurotrophic receptor tyrosine kinase 2 [NTRK2] (inhibitor, inhibition; pIC50 9.5; human; IC50 for TRKBG639R is 2.7 nM; PMID 30093503)
- neurotrophic receptor tyrosine kinase 3 [NTRK3] (inhibitor, inhibition; pIC50 9.7; human; IC50 for TRKCG623R is 4.5 nM.; PMID 30093503)

Ligand: repotrectinib